MNXR106194: Resistance-Nodulation-Cell Division (RND)

Reaction: hydrogencarbonate [side 1] + 2,4-dinitrophenyl-S-glutathione [side 1] + Prostaglandin-f2beta [side 2] = hydrogencarbonate [side 2] + 2,4-dinitrophenyl-S-glutathione [side 2] + Prostaglandin-f2beta [side 1]
Mass and charge balanced. Transport between compartments.
Compounds:
- hydrogencarbonate (MNXM1094693; chebi:17544), CHO3, charge -1, SMILES [H]OC(=O)[O-]
- 2,4-dinitrophenyl-S-glutathione (MNXM1101886; chebi:133977), C16H18N5O10S, charge -1, SMILES [NH3+][C@@H](CCC(=O)N[C@@H](CSC1=C([N+](=O)[O-])C=C([N+](=O)[O-])C=C1)C(=O)NCC(=O)[O-])C(=O)[O-]
- Prostaglandin-f2beta (MNXM740258; biggM:HC02216), C20H33O5, charge -1, SMILES CCCCC[C@H](O)/C=C/[C@@H]1[C@@H](CC=CCCCC(=O)[O-])[C@H](O)C[C@H]1O
EC numbers: 2.A.60.1.5

The same reaction in each source database:
- BiGG r2297 (Resistance-Nodulation-Cell Division (RND)): Bicarbonate [extracellular] + S-glutathionyl-2-4-dinitrobenzene [extracellular] + Prostaglandin-f2beta [cytosol] = Bicarbonate [cytosol] + S-glutathionyl-2-4-dinitrobenzene [cytosol] + Prostaglandin-f2beta [extracellular]
- VMH r2297: Bicarbonate [cytosol] + 1-(S-Glutathionyl)-2,4-Dinitrobenzene [cytosol] + prostaglandin-f2beta [extracellular] => Bicarbonate [extracellular] + 1-(S-Glutathionyl)-2,4-Dinitrobenzene [extracellular] + prostaglandin-f2beta [cytosol]
